Selenocysteinyl-tRNA(Sec) biosynthesis in Escherichia coli (strain UTI89 / UPEC)

Class: Aminoacyl-tRNA biosynthesis

Sub-pathway: L-seryl-tRNA(Sec) from L-serine and tRNA(Sec)
Step 1 of 1: Serine--tRNA ligase, gene serS (UTI89_C0908), UniProt Q1RE21, EC 6.1.1.11
  tRNA(Ser) + L-serine + ATP = L-seryl-tRNA(Ser) + AMP + diphosphate + H(+) [RHEA:12292]
  tRNA(Sec) + L-serine + ATP = L-seryl-tRNA(Sec) + AMP + diphosphate + H(+) [RHEA:42580]
  Location: Cytoplasm
  Function: Catalyzes the attachment of serine to tRNA(Ser). Is also able to aminoacylate tRNA(Sec) with serine, to form the misacylated tRNA L-seryl-tRNA(Sec), which will be further converted into selenocysteinyl-tRNA(Sec).
  Evidence for the pathway: by sequence model

Sub-pathway: selenocysteinyl-tRNA(Sec) from L-seryl-tRNA(Sec) (bacterial route)
Step 1 of 1: L-seryl-tRNA(Sec) selenium transferase, gene selA (UTI89_C4133), UniProt Q1R503, EC 2.9.1.1
  L-seryl-tRNA(Sec) + selenophosphate + H(+) = L-selenocysteinyl-tRNA(Sec) + phosphate [RHEA:22728]
  Cofactors: pyridoxal 5'-phosphate
  Location: Cytoplasm
  Evidence for the pathway: by sequence model
